LanII-2D biosynthetic gene cluster from Streptomyces sp. ADI96-02  (MIBiG BGC0003050)

Organism: Streptomyces sp. ADI96-02  (NCBI taxon 1522760)
Biosynthetic class: ribosomal, RiPP (RiPP type Lanthipeptide)
Locus: RPGW01000094.1, positions 15834-22377. Evidence linking the locus to the compound: Heterologous expression [doi:10.1038/s41467-022-33890-w]
Annotation: completeness complete, quality low, entry pending.

Compounds
- LanII-2D: 	 C131H201N37O37S7, 3109.2000 Da; class Macrocyclic; moieties Lanthionine linkages; structure evidence: Mass spectrometry [doi:10.1038/s41467-022-33890-w]

Genes, in cluster order
- EES43_16420 (RPK60835.1): hypothetical protein
- EES43_16425 (RPK60836.1): hypothetical protein
- EES43_16430 (RPK60837.1): Lanthionine synthetase C-like protein. predicted role: biosynthetic; domains DUF4135, LANC_like
- EES43_16435 (RPK60838.1): hypothetical protein
- lagD (EES43_16440, RPK60839.1): Lactococcin-G-processing and transport ATP-binding protein LagD. predicted role: transport; domains Peptidase_C39; EC 3.4.22.-

References: doi:10.1038/s41467-022-33890-w